RHEA:49536: 2-amino-2-deoxy-D-gluconate = (2Z,4S,5R)-2-amino-4,5,6-trihydroxyhex-2-enoate + H2O

Left side:
- 2-amino-2-deoxy-D-gluconate [2-amino-2-deoxy-D-gluconic acid zwitterion]: CHEBI:58269; formula C6H13NO6, charge 0; SMILES [NH3+][C@@H](C(=O)[O-])[C@@H](O)[C@H](O)[C@H](O)CO
Right side:
- (2Z,4S,5R)-2-amino-4,5,6-trihydroxyhex-2-enoate [(2Z,4S,5R)-2-amino-4,5,6-trihydroxyhex-2-enoic acid zwitterion]: CHEBI:131706; formula C6H11NO5, charge 0; SMILES [NH3+]/C(=C\[C@H](O)[C@H](O)CO)C(=O)[O-]
- H2O [water]: CHEBI:15377; formula H2O, charge 0; SMILES O
Reaction SMILES (left to right): [NH3+][C@@H](C(=O)[O-])[C@@H](O)[C@H](O)[C@H](O)CO>>[NH3+]/C(=C\[C@H](O)[C@H](O)CO)C(=O)[O-].[H]O[H]
Status: approved, chemically balanced.
Cross-references: MetaCyc RXN-15571; KEGG R10773
Comment: RHEA:49536 part of RHEA:12488

Literature: PMID:7766176, PMID:7068563, PMID:12686150
